Organism: Arabidopsis thaliana
Cofactors: Mg2+
EC: 2.1.1.-

## Function
Methyltransferase involved in phenylpropanoid polyamine conjugate biosynthesis. In vivo, methylates only one of the 5-hydroxyferuloyl moieties of N1,N5,N10-tri-(hydroxyferuloyl)-spermidine, while is able in vitro to convert all three 5-hydroxyferuloyl residues to the corresponding sinapoyl moieties and to methylate caffeoyl CoA and tricaffeoyl spermidine.

## Reactions catalysed
N1,N5,N10-Tri(hydroxyferuloyl) spermidine + S-Adenosylmethionine => N1,N5-Di(hydroxyferuloyl)-N10-sinapoyl spermidine + S-Adenosylhomocysteine

Enzyme or complex: Tapetum-specific methyltransferase 1 (TSM1, UniProt Q9C9W4)